# ERG8, phosphomevalonate kinase (Saccharomyces cerevisiae S288c)

Lipid-related gene in the LIPID MAPS Proteome Database (LMP007353). Gene ID 855260. UniProt P24521.

Synonyms: -
EC Number: 2.7.4.2;
Catalytic Activity: ATP + (R)-5-phosphomevalonate = ADP + (R)-5- diphosphomevalonate.
Pathway: Isoprenoid biosynthesis; isopentenyl diphosphate biosynthesis via mevalonate pathway; isopentenyl diphosphate from (R)-mevalonate: step 2/3.
Similarity: Belongs to the GHMP kinase family. Mevalonate kinase subfamily
Similarity: Belongs to the GHMP kinase family. Mevalonate kinase subfamily. {ECO:0000305}.
Subcellular Location: Cytoplasm.
KEGG pathways: Biosynthesis of secondary metabolites; C5 isoprenoid biosynthesis, mevalonate pathway; Metabolic pathways; Terpenoid backbone biosynthesis
BioCyc pathways: isoprene biosynthesis II (engineered); mevalonate pathway; mevalonate pathway I; superpathway of ergosterol biosynthesis; superpathway of ergosterol biosynthesis I; superpathway of geranylgeranyldiphosphate biosynthesis I (via mevalonate)
GO function: ATP binding (IEA); phosphomevalonate kinase activity (IMP)
GO process: ergosterol biosynthetic process (IMP); farnesyl diphosphate biosynthetic process, mevalonate pathway (IMP); isopentenyl diphosphate biosynthetic process, mevalonate pathway (IMP); organic acid phosphorylation (IMP)
GO component: cytoplasm (IEA)
Domains: GHMP kinase N-terminal domain; GHMP kinase, ATP-binding, conserved site; GHMP kinase, C-terminal domain; Pmev_kin_ERG8; Pmev_kin_euk; Ribosomal protein S5 domain 2-type fold; Ribosomal protein S5 domain 2-type fold, subgroup